Diversity of the effects of DJ-1 in cell
Role of DJ-1 in the mechanism of pathogenesis of Parkinson's disease. Ludmila P. Dolgacheva, et al. J Bioenerg Biomembr. 2019;51(3):175-188. PMC6531411, Fig. 1

Diversity of the effects of DJ-1 in cell. 1. DJ-1 is able to upregulate dopamine synthesis via direct activation of tyrosine hydroxylase (TH) and 4-dihydroxy-L-phenylalanine decarboxylase (DDC). 2. In the nucleus DJ-1 acts as a transcriptional coactivator of NF-kB and subsequent transcription of the gene encoding UCP4. UCP-induced mild uncoupling can reduce the ROS production. 3. DJ-1 prevents potentially toxic a-syn aggregation via activation of a-syn degradation by the chaperone-mediated authophagy (CMA). 4. DJ-1 stimulates endogenous antioxidant system by the activation of Nrf2. 5. DJ-1 upregulates and stabilizes Bcl-xL in mitochondria preventing apoptotis. 6. DJ-1 positively regulates p53 through Topors-mediated sumoylation. Overexpression of DJ-1 decreases the expression of Bax and inhibits apoptosis. DJ-1 also inhibits PTEN to activate PI3K/PKB (Akt) pathway

Automatic matches of the figure's words to Homo sapiens gene names (unchecked): KEAP1, TOPORS, TH, DDC, PTEN, BAX, CMA1
